SETDB1 (SET domain, bifurcated 1)
Signalling relations curated in SPIKE. Organism: Homo sapiens.

Member of: H3K9 methyltransferases (family)
Upstream: MBD1 activates (+) SETDB1 by physical interaction [Sarraf 2004, PMID 15327775]
Upstream: TRIM28 regulates (effect not stated) SETDB1 by physical interaction [schultz d 2002, PMID 11959841]
Upstream: ATM regulates (effect not stated) SETDB1 by phosphorylation [Matsuoka 2007, PMID 17525332]
Downstream: SETDB1 activates (+) the regulation of H3K9-met by H3K9-unmet by methylation, acting on H3K9-unmet [Shi 2007, PMID 17909537]
Downstream: SETDB1 inhibits (-) H3 by methylation, acting on H3C7 [Yang 2002, PMID 11791185] [schultz d 2002, PMID 11959841]
Interacts with: HDAC1 (IP) [PMID 16189514]; PCDHA4 (IP) [PMID 16169070]; H4 (CHIP) [PMID 11959841]; APC (Y2H) [PMID 20936779]; GUSBP1 (Y2H) [PMID 16169070]; AKT1 (Y2H) [PMID 17577629]; TRBV2 (IP) [PMID 16169070]; PRKRA (IP) [PMID 16169070]; MAD2L1BP (IP) [PMID 16169070]; TCERG1 (IP) [PMID 15383276, 16713569]; GIPC2 (Y2H) [PMID 16169070]; ERG (Y2H) [PMID 17145710]; SLC38A3 (IP) [PMID 16169070]; CLSTN1 (Y2H) [PMID 17145710]; DLEU1 (IP) [PMID 16169070]; LRIF1 (Y2H) [PMID 15383276]; PPA1 (IP) [PMID 16169070]; THAP8 (IP) [PMID 16169070]; TRIM16 (IP) [PMID 16169070]; SAT1 (IP) [PMID 16169070]; S100A10 (IP) [PMID 16169070]; UBE2I (Y2H) [PMID 19549727]; ASAH1 (IP) [PMID 16169070]; SERPINB9 (IP) [PMID 16169070]; KDM1A (IP) [PMID 16169070]
Interacts with: TRIM28 (Y2H) [PMID 11959841]; TOB1 (IP) [PMID 16169070]; MRPL44 (IP) [PMID 16169070]; TRIB3 (IP) [PMID 16169070]; SKIL (Y2H) [PMID 15231748]; CFAP68 (IP) [PMID 16169070]; SLAMF7 (Y2H) [PMID 12421765]; PGAM5 (Y2H) [PMID 16169070, 17145710]; DNMT3A (Y2H) [PMID 16682412, 17145710, 17577629]; RIF1 (Y2H) [PMID 15383276]; SUMO2 (IP) [PMID 15383276, 16713569]; PPP1R8 (IP) [PMID 16169070]; SULT1E1 (IP) [PMID 16169070]; PTK2B (IP) [PMID 17577629]; ULK2 (IP) [PMID 16169070]; NAA10 (Y2H) [PMID 16169070]; PAFAH1B3 (IP) [PMID 16169070]; TPI1 (IP) [PMID 16169070]; TK1 (IP) [PMID 16169070]; QTRT1 (IP) [PMID 16169070]; RNF10 (IP) [PMID 16169070]; BAG6 (IP) [PMID 16169070, 16713569]; TTR (IP) [PMID 16169070]; PSMD11 (IP) [PMID 16169070]; EXOSC6 (Y2H) [PMID 16169070]
Interacts with: GSTO1 (IP) [PMID 16169070]; PHF10 (IP) [PMID 16169070]; HSPB3 (IP) [PMID 16169070]; OLFML3 (IP) [PMID 16169070]; ZFP64 (IP) [PMID 16169070]; SMPD3 (Y2H) [PMID 17145710]; SNIP1 (Y2H) [PMID 15231748]; FLYWCH1 (IP) [PMID 16169070]; KIF1B (Y2H) [PMID 16169070]; ECSIT (Y2H) [PMID 17145710]; BARD1 (IP) [PMID 15383276, 16713569]; QKI (IP) [PMID 16713569]; CDK4 (IP) [PMID 16169070]; APLP1 (IP) [PMID 15383276, 16713569]; POLA2 (IP) [PMID 16169070]; TOLLIP (IP) [PMID 16713569]; HMOX2 (IP) [PMID 16169070]; RAX (Y2H) [PMID 16169070]; BHLHE40 (IP) [PMID 16169070]; AIFM1 (IP) [PMID 16169070, 16713569]; TSC22D1 (IP) [PMID 16169070]; DNMT3B (Y2H) [PMID 17145710]; TXNDC9 (IP) [PMID 16169070]; GPS2 (IP) [PMID 16169070]; ORAI2 (Y2H) [PMID 17145710]
Interacts with: PTPRS (IP) [PMID 16169070]; CRELD1 (IP) [PMID 16169070]; MOB4 (IP) [PMID 16169070]; ZNF24 (IP) [PMID 16169070]; TRDMT1 (IP) [PMID 16169070]; VIM (IP) [PMID 15383276, 16713569]; CBX8 (IP) [PMID 16169070]; DAP (IP) [PMID 16169070]; AKT2 (Y2H) [PMID 17577629]; ERH (IP) [PMID 16169070]; RHOXF1 (Y2H) [PMID 16169070]; TARDBP (IP) [PMID 16169070]; USP11 (IP) [PMID 16169070]; BRIX1 (IP) [PMID 16169070]; PLEKHA4 (IP) [PMID 16169070]; MBD1 (Y2H) [PMID 15327775, 17066076]; NIPSNAP3A (IP) [PMID 16169070]; BTBD2 (IP) [PMID 16169070]